Organism: Homo sapiens

Complexes listed under this subunit:
1. [this subunit] x2 [PDB; PDB:5mc4, PDB:6srg, PDB:6qsc, PDB:2iw2, PDB:6qsb, PDB:5mc3, PDB:5mc1, PDB:5m4g]

Subunit: PEPD